Pcolce (MGI:MGI:105099)
GO-CAM causal activity model. Organism: Mus musculus.

Annotated activities:
- Pcolce has collagen binding [sequence orthology: PMID 12393877]
- Pcolce has heparin binding [sequence orthology: PMID 12393877]
- Pcolce acts causally upstream of or within proteolysis [direct assay: PMID 7523404]
- Pcolce acts causally upstream of or within cellular response to leukemia inhibitory factor [expression pattern: PMID 20439489]
- Pcolce has peptidase activator activity [sequence orthology: PMID 12393877]